Thermodynamics of the reactions of 3-hydroxyacyl-CoA dehydrogenase (EC 1.1.1.35), NIST TECRDB

(S)-3-hydroxyhexanoyl-CoA(aq) + NAD(aq) = 3-oxohexanoyl-CoA(aq) + NADH(aq)
  Wakil S.J.; Green D.E.; Mii S.; Mahler H.R.; J. Biol. Chem.; 207 631 (1954). Method: spectrophotometry. Buffer: Tris.
  - K' 0.00025, T 298.15 K, pH 7, rating C
  - K' 0.025, T 298.15 K, pH 9, rating C
  - K' 0.0025, T 298.15 K, pH 8, rating C
  - K' 0.25, T 298.15 K, pH 10, rating C
(S)-3-hydroxybutanoyl-CoA(aq) + NAD(aq) = 3-oxobutanoyl-CoA(aq) + NADH(aq)
  Wakil S.J.; Green D.E.; Mii S.; Mahler H.R.; J. Biol. Chem.; 207 631 (1954). Method: spectrophotometry. Buffer: Tris (0.05 mol dm-3).
  - K' 0.00063, T 298.15 K, pH 7, rating C
  - K' 0.0063, T 298.15 K, pH 8, rating C
  - K' 0.063, T 298.15 K, pH 9, rating C
  - K' 0.63, T 298.15 K, pH 10, rating C
(S)-3-hydroxybutanoyl-CoA(aq) + NAD(aq) = 3-oxobutanoyl-CoA(aq) + NADH(aq)
  Stern J.R.; Biochim. Biophys. Acta; 26 448 (1957). Method: spectrophotometry.
  - K' 0.86, T 298.15 K, pH 9.6, rating C
(S)-3-hydroxybutanoyl-CoA(aq) + NAD(aq) = 3-oxobutanoyl-CoA(aq) + NADH(aq)
  Lynen F.; Wieland O.; Methods Enzymol.; 1 566 (1955). Method: spectrophotometry. Buffer: sodium pyrophosphate/HCl (0.025 mol dm-3).
  - K' 0.012, T 298.15 K, pH 7.8, rating C